Reactions recorded in ECMDB (Escherichia coli K-12 MG1655)

2,3-diaminopropionate + Water => Pyruvic acid + 2 Ammonia (PMID 22102590)
Deoxynucleoside triphosphate + DNA(n) => Pyrophosphate + DNA(n+1) (PMID 22102590)
2 Iron + Hydrogen peroxide + 2 Hydrogen ion => 2 Fe3+ + 2 Water (PMID 22102590)
Deoxyuridine triphosphate + Water => dUMP + Pyrophosphate (PMID 22102590)
2-C-methyl-D-erythritol 4-phosphate + NADP => 1-Deoxy-D-xylulose 5-phosphate + NADPH (PMID 22102590)
Pyruvic acid + D-Glyceraldehyde 3-phosphate => 1-Deoxy-D-xylulose 5-phosphate + Carbon dioxide (PMID 22102590)
Tetrahydrofolic acid + NADP => Dihydrofolic acid + NADPH (PMID 22102590)
D-Erythrose 4-phosphate + NAD + Water => 4-Phospho-D-erythronate + NADH (PMID 22102590)
2-Phospho-D-glyceric acid => Phosphoenolpyruvic acid + Water (PMID 22102590)
2,3-dihydroxy-2,3-dihydrobenzoate + NAD => 2-Pyrocatechuic acid + NADH (PMID 22102590)
Isochorismate + Water => 2,3-dihydroxy-2,3-dihydrobenzoate + Pyruvic acid (PMID 22102590)
CoA + apo-EntB/F => Adenosine 3',5'-diphosphate + holo-EntB/F (PMID 22102590)
Adenosine triphosphate + 2-Pyrocatechuic acid => Pyrophosphate + (2,3-Dihydroxybenzoyl)adenylic acid (PMID 22102590)
(2,3-Dihydroxybenzoyl)adenylic acid + holo-entB => Adenosine monophosphate + acyl-holo-entB (PMID 22102590)
Adenosine triphosphate + L-Serine => Pyrophosphate + L-Seryl-AMP (PMID 22102590)
L-Lysine => (R)-beta-lysine (PMID 22102590)
Adenosine triphosphate + a [protein]-L-tyrosine => ADP + a [protein]-L-tyrosine phosphate (PMID 22102590)
Protein tyrosine phosphate + Water => protein tyrosine + Inorganic phosphate (PMID 22102590)
Fructose 1,6-bisphosphate + Water => Fructose 6-phosphate + Inorganic phosphate (PMID 22102590)
(3R)-3-hydroxydecanoyl-[acyl-carrier-protein] => trans-dec-2-enoyl-[acyl-carrier-protein] + Water (PMID 22102590)
(3R)-3-hydroxydecanoyl-[acyl-carrier-protein] => cis-dec-3-enoyl-[acyl-carrier-protein] + Water (PMID 22102590)
Acyl-[acyl-carrier-protein] + malonyl-[acyl-carrier-protein] => 3-oxoacyl-[acyl-carrier-protein] + Carbon dioxide + [acyl-carrier-protein] (PMID 22102590)
Malonyl-CoA + [acyl-carrier-protein] => CoA + malonyl-[acyl-carrier-protein] (PMID 22102590)
(Z)-hexadec-11-enoyl-[acyl-carrier-protein] + malonyl-[acyl-carrier-protein] => (Z)-3-oxooctadec-13-enoyl-[acyl-carrier-protein] + Carbon dioxide + [acyl-carrier-protein] (PMID 22102590)
(3R)-3-hydroxyacyl-[acyl-carrier-protein] + NADP => 3-oxoacyl-[acyl-carrier-protein] + NADPH (PMID 22102590)
Acetyl-CoA + malonyl-[acyl-carrier-protein] => acetoacetyl-[acyl-carrier-protein] + CoA + Carbon dioxide (PMID 22102590)
Acyl-[acyl-carrier-protein] + NAD => trans-2,3-dehydroacyl-[acyl-carrier-protein] + NADH (PMID 22102590)
Acyl-CoA + Acetyl-CoA => CoA + 3-oxoacyl-CoA (PMID 22102590)
(S)-3-hydroxyacyl-CoA + NAD => 3-oxoacyl-CoA + NADH (PMID 22102590)
(3S)-3-hydroxyacyl-CoA => trans-2(or 3)-enoyl-CoA + Water (PMID 22102590)
(3Z)-Dodec-3-enoyl-CoA => (2E)-dodec-2-enoyl-CoA (PMID 22102590)
An acyl-CoA + FAD => a dehydrogenated acyl-CoA + FADH(2) (PMID 22102590)
Trans-2,3-didehydroacyl-CoA + NADP => trans,trans-2,3,4,5-tetradehydroacyl-CoA + NADPH (PMID 22102590)
Adenosine triphosphate + a short-chain carboxylic acid + CoA => Adenosine monophosphate + Pyrophosphate + an acyl-CoA (PMID 22102590)
Adenosine triphosphate + Water + Fe(3+)(Out) => ADP + Inorganic phosphate + Fe(3+)(In) (PMID 22102590)
GDP-L-Fucose + NADP => GDP-4-Dehydro-6-deoxy-D-mannose + NADPH (R05692; PMID 22102590)
Formyl-CoA + Oxalic acid => Formic acid + Oxalyl-CoA (PMID 22102590)
Formic acid + acceptor => Carbon dioxide + reduced acceptor (PMID 22102590)
Phenylacetaldehyde + NAD + Water => Benzeneacetic acid + NADH (PMID 22102590)
2 reduced ferredoxin + NADP + Hydrogen ion => 2 oxidized ferredoxin + NADPH (PMID 22102590)
Adenosine triphosphate + Water + iron chelate(Out) => ADP + Inorganic phosphate + iron chelate(In) (PMID 22102590)
Adenosine triphosphate + [protein] => Pyrophosphate + [protein]-AMP (PMID 22102590)
apoprotein [acyl carrier protein] + Coenzyme A => acyl carrier protein + Hydrogen ion + Adenosine 3',5'-diphosphate (PMID 21988831)
N10-Formyl-THF + L-methionyl-tRNA(fMet) => Tetrahydrofolic acid + N-formylmethionyl-tRNA(fMet) (PMID 22102590)
2-amino-4-hydroxy-6-(D-erythro-1,2,3-trihydroxypropyl)-7,8-dihydropteridine => 6-Hydroxymethyl dihydropterin + Glycolaldehyde (PMID 22102590)
Adenosine triphosphate + tetrahydropteroyl-(gamma-Glu)(n) + L-Glutamate => ADP + Inorganic phosphate + tetrahydropteroyl-(gamma-Glu)(n+1) (PMID 22102590)
Adenosine triphosphate + 7,8-Dihydropteroic acid + L-Glutamate => ADP + Inorganic phosphate + Dihydrofolic acid (PMID 22102590)
5,10-Methylene-THF + NADP => 5,10-Methenyltetrahydrofolate + NADPH (PMID 22102590)
5,10-Methenyltetrahydrofolate + Water => N10-Formyl-THF (PMID 22102590)
Dihydroneopterin triphosphate => D-erythro-7,8-dihydroneopterin triphosphate (PMID 22102590)
Reduced riboflavin + NAD(P)(+) => Riboflavin + NAD(P)H (PMID 22102590)
Fructoselysine-6-phosphate + Water => Glucose 6-phosphate + L-Lysine (PMID 22102590)
Adenosine triphosphate + Fructoselysine => ADP + Fructoselysine-6-phosphate (PMID 22102590)
S-(Hydroxymethyl)glutathione + NAD(P)(+) => S-Formylglutathione + NAD(P)H (PMID 22102590)
L-Glutamate + Hydrogen ion <=> gamma-Aminobutyric acid + Carbon dioxide (R00261; PMID 22102590, 21988831)
Fructose 6-phosphate => Dihydroxyacetone + D-Glyceraldehyde 3-phosphate (PMID 22102590)
(GlcNAc-(1->4)-Mur2Ac(oyl-L-Ala-gamma-D-Glu-L-Lys-D-Ala-D-Ala))(n)-diphosphoundecaprenol + GlcNAc-(1->4)-Mur2Ac(oyl-L-Ala-gamma-D-Glu-L-Lys-D-Ala-D-Ala)-diphosphoundecaprenol => (GlcNAc-(1->4)-Mur2Ac(oyl-L-Ala-gamma-D-Glu-L-Lys-D-Ala-D-Ala))(n+1)-diphosphoundecaprenol + Undecaprenyl diphosphate (PMID 22102590)
L-Fuculose 1-phosphate => Dihydroxyacetone phosphate + Lactaldehyde (PMID 22102590)
Adenosine triphosphate + L-Fuculose => ADP + L-Fuculose 1-phosphate (PMID 22102590)
alpha-L-Fucose => beta-L-fucose (PMID 22102590)